MNXR123172: reaction in the MetaNetX namespace

Reaction: 2 menadione + 2 H2O = 2 menadiol + O2
Mass and charge balanced.
Compounds:
- menadione (MNXM2397; chebi:28869), C11H8O2, charge 0, SMILES CC1=CC(=O)C2=CC=CC=C2C1=O
- H2O (WATER; mnx:WATER), H2O, charge 0, SMILES [H]O[H]
- menadiol (MNXM3658; chebi:6746), C11H10O2, charge 0, SMILES CC1=CC(O)=C2C=CC=CC2=C1O
- O2 (MNXM735438; chebi:15379), O2, charge 0, SMILES O=O
EC numbers: 1.13.12

The same reaction in each source database:
- MetaCyc RXN0-3441: 2 menadiol + dioxygen => 2 menadione + 2 H2O
- ModelSEED rxn41510: O2 + 2 Menadiol = 2 H2O + 2 Menadione
